Regulon: L19_leader regulon
Species: Streptococcus pneumoniae TIGR4
Database: RegPrecise 3
Biological process: Ribosome biogenesis
Regulator family: RF00556
Regulog: L19_leader - Streptococcaceae
Regulator type: RNA regulatory element
Size: 1 genes in 1 operons
Method: comparative genomics reconstruction; positions are relative to the first gene's start codon

Regulated operons:
- rplS. Element: ACAGTTTATCCGCTG... at -54 (score 34.3). Genes: rplS (SP_1293): LSU ribosomal protein L19p.
